Trmt10c (MGI:MGI:1196261)
GO-CAM causal activity model. Organism: Mus musculus.

Other statements:
- Trmt10c (located in mitochondrion) [PMID 24703694]